MNXR194538: reaction in the MetaNetX namespace

Reaction: hypobromite (MNXM732001) + H2O (WATER) = H2O2 (MNXM732620) + bromide (MNXM740736)
Mass and charge balanced.

The same reaction in each source database:
- Rhea 66016: bromide + H2O2 = hypobromite + H2O
